SGK3
Type: protein
Organism: Homo sapiens
Identifier: Q96BR1
Protein name: Serine/threonine-protein kinase Sgk3

Curated causal relations that act on it:
- PDPK1 (3-phosphoinositide-dependent protein kinase 1) up-regulates the activity of SGK3 by phosphorylation at Ser486 (DDAFVGFsYAPPSED), Thr320 (AISDTTTtFCGTPEY).
  Evidence (PMID 10548550): SGK2 and SGK3 are activated in vitro by PDK1, albeit more slowly than SGK1, and their activation is accompanied by the phosphorylation of Thr(193) and Thr(253) respectively. The PDK1-catalysed phosphorylation and activation of SGK2 and SGK3, like SGK1, is greatly potentiated by mutating Ser(356) and Ser(419) respectively to Asp, these residues being equivalent to the C-terminal phosphorylation site of PKB.
- PDPK1 (3-phosphoinositide-dependent protein kinase 1) up-regulates SGK3 by phosphorylation at Thr320 (AISDTTTtFCGTPEY).
  Evidence (PMID 16790420; Homo sapiens): Full-length sgk3 contains a complete phox homology (px) domain that targets the protein to endosomes. Both a functional px domain and pi3k activation are necessary for phosphorylation of sgk3 at two regulatory sites (thr-320 and ser-486) and subsequent induction of kinase activity. Pdk1 phosphorylates endosome-associated sgk3 at thr-320
  Evidence (PMID 15209375; Homo sapiens): One of the most studied events controlled by ptdins(3,4,5)p3, comprises the activation of a of agc family protein kinases, including isoforms of protein kinase b (pkb)/akt, p70 ribosomal s6 kinase (s6k), serum- and glucocorticoid-induced protein kinase (sgk) and protein kinase c (pkc), which play crucial roles in regulating physiological processes relevant to metabolism, growth, proliferation and survival. Here, we review recent biochemical, genetic and structural studies on the 3-phosphoinositide-dependent protein kinase-1 (pdk1), which phosphorylates and activates the agc kinase members regulated by pi 3-kinase. We also discuss whether inhibitors of pdk1 might have chemotherapeutic potential in the treatment of cancers in which the pdk1-regulated agc kinases are constitutively activated.
- 2-cyclopentyl-4-(5-phenyl-1H-pyrrolo[2,3-b]pyridin-3-yl)benzoic acid (chemical) down-regulates the activity of SGK3 by chemical inhibition.
  Evidence (PMID 25458846; Homo sapiens, ZR-75-1 cell): A catalytic small molecule pan-SGK inhibitor, GSK650394 (Sherk et al., 2008) also significantly blocks MCF7, ZR-75-1, and T47D cell migration (Figure 5C, Figures S4B–C). Finally, ectopic expression of SGK3 also promotes invasive migration through Matrigel (Figure 5D). Therefore, SGK3 protein kinase activity promotes migration of breast cancer cells that display elevated levels of INPP4B.